MNXR170171: reaction in the MetaNetX namespace

Reaction: reduced [NADPH--hemoprotein reductase] (MNXM1090405) + thromboxane A2 (MNXM1445) + O2 (MNXM735438) = oxidized [NADPH--hemoprotein reductase] (MNXM1090406) + 19-hydroxy-thromboxane A2 (MNXM745376) + H2O (WATER)
Not balanced or not checked.
Compounds:
- reduced [NADPH--hemoprotein reductase] (MNXM1090405; rheaG:11964)
- thromboxane A2 (MNXM1445; chebi:57445), C20H31O5, charge -1, SMILES CCCCC[C@H](O)/C=C/[C@H]1O[C@H]2C[C@H](O2)[C@@H]1C/C=C\CCCC(=O)[O-]
- O2 (MNXM735438; chebi:15379), O2, charge 0, SMILES O=O
- oxidized [NADPH--hemoprotein reductase] (MNXM1090406; rheaG:11965)
- 19-hydroxy-thromboxane A2 (MNXM745376; chebi:137988), C20H31O6, charge -1, SMILES CC(O)CCC[C@H](O)/C=C/[C@H]1O[C@H]2C[C@H](O2)[C@@H]1C/C=C\CCCC(=O)[O-]
- H2O (WATER; mnx:WATER), H2O, charge 0, SMILES [H]O[H]

The same reaction in each source database:
- Rhea 53936: thromboxane A2 + reduced [NADPH--hemoprotein reductase] + O2 = 19-hydroxy-thromboxane A2 + oxidized [NADPH--hemoprotein reductase] + H2O + H(+)
